Relations of Homo sapiens KATNBL1P6 in Comparative Toxicogenomics Database, through Pathway Commons

KATNBL1P6 is affected by aflatoxin B1 [PMID 27153756]; valproic acid [PMID 29154799].